4-hydroxybutyrate dehydrogenase
KEGG ortholog K18120
Symbol: 4hbD, abfH
EC: 1.1.1.61

Reactions catalysed
- 4-Hydroxybutanoic acid + NAD+ <=> Succinate semialdehyde + NADH + H+ (R01644)

Pathways
- Butanoate metabolism (map00650)
- Metabolic pathways (map01100)
- Carbon metabolism (map01200)

Functional classification
- Enzymes > 1. Oxidoreductases > 1.1  Acting on the CH-OH group of donors > 1.1.1  With NAD+ or NADP+ as acceptor > 1.1.1.61  4-hydroxybutyrate dehydrogenase

Cross-references
- COG: COG1454
- GO: 0047577

References
- Wolff RA and Kenealy WR. Purification and characterization of the oxygen-sensitive 4-hydroxybutanoate dehydrogenase from Clostridium kluyveri. Protein Expr Purif 6:206-12 (1995) PMID:7606170
- Sohling B and Gottschalk G. Molecular analysis of the anaerobic succinate degradation pathway in Clostridium kluyveri. J Bacteriol 178:871-80 (1996) PMID:8550525
